Caption: MicroRNA-driven multilayered regulation of breast cancer progression. (A) Signaling reprogramming. Dysregulated microRNAs (e.g., let-7 family, miR-155, and miR-21) modulate key oncogenic signaling pathways within breast cancer cells, including the PI3K/AKT/mTOR, MAPK/ERK, and TGF-β/SMAD cascades. Through post-transcriptional repression of pathway regulators and tumor-suppressor genes, these miRNAs reshape intracellular signaling networks, promoting increased proliferation, invasion and migration, as well as resistance to anticancer therapies. (B) Angiogenesis and hypoxia. MicroRNA-mediated regulation contributes to tumor vascular remodeling and adaptation to hypoxic stress. By influencing hypoxia-responsive pathways and stabilizing HIF-1α signaling, miRNAs enhance the expression of pro-angiogenic factors such as VEGF and ANGPT2. These changes promote angiogenic sprouting, abnormal and leaky vasculature, and adaptive cellular responses to oxygen gradients within the tumor microenvironment. (C) Immune–metabolic–epigenetic regulation. MicroRNAs also orchestrate interactions between tumor cells and the surrounding microenvironment. They regulate immune cell populations including macrophages, T lymphocytes, and NK cells, while modulating the activity of stromal components such as cancer-associated fibroblasts (CAFs). In parallel, miRNA networks influence metabolic reprogramming—affecting glycolysis (Warburg effect), lipid metabolism, and systemic insulin sensitivity—thereby linking immune modulation, metabolic adaptation, and epigenetic regulation to breast cancer progression
Paper: Exercise-responsive microRNA networks and extracellular vesicle–mediated microRNA signaling in breast cancer: linking tumor signaling, systemic crosstalk, and clinical relevance. Qi Ye, et al. Front Oncol. 2026 Jun 18;16(NA). PMC13322819, F1
Pathway figure: MicroRNA-driven multilayered regulation of breast cancer progression
